Ribose-phosphate pyrophosphokinase (gene PRS, UniProt Q9ZLA1, HMDBP14171); also called RPPK, 5-phospho-D-ribosyl alpha-1-diphosphate, Phosphoribosyl diphosphate synthase, Phosphoribosyl pyrophosphate synthase, P-Rib-PP synthase, PRPP synthase, PRPPase

Organism: Helicobacter pylori J99
EC: 2.7.6.1
Specific function: Involved in the biosynthesis of the central metabolite phospho-alpha-D-ribosyl-1-pyrophosphate (PRPP) via the transfer of pyrophosphoryl group from ATP to 1-hydroxyl of ribose-5-phosphate (Rib-5-P).
Domains: Pribosyl_synth (PF14572), Pribosyltran_N (PF13793)

Associated metabolites:
ribose-5-phosphate

Pathways:
5-phospho-alpha-D-ribose 1-diphosphate biosynthesis; Biosynthesis of amino acids (map01230); Biosynthesis of secondary metabolites (map01110); Carbon metabolism (map01200); Microbial metabolism in diverse environments (map01120); Pentose phosphate pathway (map00030); Purine metabolism (map00230)

Gene Ontology:
Biological process: nucleotide biosynthetic process; nucleoside metabolic process; ribonucleoside monophosphate biosynthetic process; 5-phosphoribose 1-diphosphate biosynthetic process
Cellular component: cytoplasm
Molecular function: ribose phosphate diphosphokinase activity; kinase activity; ATP binding; magnesium ion binding

References:
PMID 9923682